Category: udp glucose 7tm a
Organism: Homo sapiens
Source: HPMR, functional category of intercellular communication
Parent category: receptor

Members (2):
- GPR22, P2RY14